Compound: 19-(4-Hydroxyphenyl)nonadecanoyl-[acp]
KEGG compound C21507
Also called: 19-(4-Hydroxyphenyl)nonadecanoyl-[acyl-carrier protein]

Properties:
  Formula: C25H41O2SR

Reactions:
  4-Hydroxybenzoyl-[acp] + 9 Malonyl-CoA + 18 NADPH + 18 H+ <=> 19-(4-Hydroxyphenyl)nonadecanoyl-[acp] + 9 CO2 + 9 CoA + 18 NADP+ + 9 H2O (R11616, EC 2.3.1.261)
  ATP + 19-(4-Hydroxyphenyl)nonadecanoate + Acyl-carrier protein <=> AMP + Diphosphate + 19-(4-Hydroxyphenyl)nonadecanoyl-[acp] (R11924, EC 6.2.1.51)
  19-(4-Hydroxyphenyl)nonadecanoyl adenylate + Acyl-carrier protein <=> AMP + 19-(4-Hydroxyphenyl)nonadecanoyl-[acp] (R11925, EC 6.2.1.51)

Cross-references:
  PubChem: 333497490
